Pathway figure: Proposed Biosynthetic Scheme of NPD1 and PDX with the Lipoxygenase Isozyme
Paper: In Vitro Biosynthetic Pathway Investigations of Neuroprotectin D1 (NPD1) and Protectin DX (PDX) by Human 12-Lipoxygenase, 15-Lipoxygenase-1, and 15-Lipoxygenase-2. Wan-Chen Tsai, et al. Biochemistry. ;60(22):1741-1754. PMC9007043, SF1

Caption: aThe size of the arrows is proportional to their effective kcat/KM (i.e., kcat/KM × percent product).
